MNXR192484: reaction in the MetaNetX namespace

Reaction: coelenterazine disulfonate dioxetanone (MNXM1112429) + 2 H(+) (MNXM1) + AMP (MNXM728294) = O2 (MNXM735438) + adenylylcoelenterazine disulfonate (MNXM818587) + H2O (WATER)
Mass and charge balanced.

The same reaction in each source database:
- MetaCyc RXN-18872: adenylylcoelenterazine disulfonate + dioxygen + H2O => coelenterazine disulfonate dioxetanone + AMP + 2 H+
